Hdhd5 (MGI:MGI:2136976)
GO-CAM causal activity model. Organism: Mus musculus.

Annotated activities:
- Hdhd5 has no recorded molecular function [no data found: GO_REF:0000015]
Other statements:
- Hdhd5 (located in mitochondrion) [high throughput direct assay: PMID 18614015]